# ADORA2A
Type: protein
Organism: Homo sapiens
Identifier: P29274
Protein name: Adenosine receptor A2a

Targets:
ADORA2A up-regulates the activity of GNA12 by binding. PMID 35302493
ADORA2A up-regulates the activity of GNA13 by binding. PMID 35302493
ADORA2A up-regulates the activity of GNA14 by binding. PMID 31160049
ADORA2A up-regulates the activity of GNA15 by binding. PMID 37742189, PMID 35302493
ADORA2A up-regulates the activity of GNAI1 by binding. PMID 31160049
ADORA2A up-regulates the activity of GNAI3 by binding. PMID 31160049
ADORA2A up-regulates the activity of GNAL by binding. PMID 31160049
ADORA2A up-regulates the activity of GNAO1 by binding. PMID 31160049, PMID 37742189
ADORA2A up-regulates the activity of GNAQ by binding. PMID 31160049
ADORA2A up-regulates the activity of GNAS by binding. PMID 37742189, PMID 35302493, PMID 31160049
ADORA2A up-regulates the activity of GNAZ by binding. PMID 31160049